Adipose Tissue Derived Exosomes in Metabolic Disease
Role of Adipose Tissue Derived Exosomes in Metabolic Disease. RuiYan Mei, et al. Front Endocrinol (Lausanne). 2022;13:873865. PMC9114355, F1

Schematic illustration of exosome biogenesis and component. Differently from microvesicular bodies (MVBs) and apoptotic bodies, exosome derive from the endosomal pathway by evolution of the early and then late endosomes, and ultimately MVBs fuse with plasma membrane to release the exosomes. Exosome surface proteins include characteristic markers (CD9, CD81, CD63 and so on). Exosomes encapsulate various sorts of cell surface and intracellular proteins, coding and non-coding RNAs, DNA, amino acids, and some metabolites.

Text mining of the figure suggests these Homo sapiens genes: CD63, CD81, CD9
